EC 3.4.23.35: Barrierpepsin (BRENDA)
Reaction: Selective cleavage of -Leu6-/-Lys- bond in the pheromone alpha-mating factor
Class: Hydrolases > Acting on peptide bonds (peptidases) > Aspartic endopeptidases
Synonyms: Bar proteinase, Barrier proteinase, Extracellular 'barrier' protein, More

Protein:
- baker's yeast mutant strains; Saccharomyces cerevisiae [MacKay 1988, Nath 1993]
- gene BAR1; Saccharomyces cerevisiae, Saccharomyces cerevisiae X2180-1A [MacKay 2004]
- heterothallic strains; baker's yeast mutant strains; baker's yeast, wild-type; Saccharomyces cerevisiae [MacKay 1991]

Natural substrates and products:
- alpha Factor + H2O -> ? (acts as antagonist of alpha factor, the peptide mating pheromone produced by mating type alpha-cells); Saccharomyces cerevisiae [MacKay 1988]
- alpha Factor + H2O -> ? (i.e. Trp-His-Trp-Leu-Gln-Leu-Lys-Pro-Gly-Gln-Pro-Met-Tyr, involved in physiological changes preceding Saccharomyces cerevisiae cell fusion); Saccharomyces cerevisiae [MacKay 1988, MacKay 1991, Nath 1993]
- WHWLQLKQGQPMY + H2O -> WHWLQL + KQGQPMY (absolutely specific for the single neutral substrate peptide pheromone alpha-factor); Saccharomyces cerevisiae, Saccharomyces cerevisiae X2180-1A [MacKay 2004]

Substrates and products:
- Leu-Gln-Leu-Lys, Leu-Gln-Leu-Lys-Pro, Trp-Leu-Gln-Leu, His-Trp-Leu-Gln-Leu, Trp-Leu-Gln-Leu-Lys, Trp-Leu-Gln-Leu-Lys-Pro-Gly-Gln-Pro, Trp-His-Trp-Leu-Gln-Leu-Lys-Pro-Gly-Gln-Pro-lactone, Saccharomyces kluyveri alpha factor, tosyl-L-Lys chloromethylketone, tosyl-L-Arg methyl ester, 1,2-epoxy-3-(4-nitrophenoxy)propane, diazoacetyl-DL-norleucine ester, pepstatin; Saccharomyces cerevisiae [Nath 1993]
- Trp-Leu-Gln-Leu-Lys-Pro; Saccharomyces cerevisiae [MacKay 1991, Nath 1993]
- no hydrolysis of alpha factor derived peptides Leu-Gln-Leu-Lys-Pro-Gly-Gln-Pro-Met-Tyr, Gln-Leu-Lys-Pro-Gly-Gln-Pro-Met-Tyr, His-Trp-Leu-Gln-Leu-Lys-Pro-Gly-Gln, Trp-Leu-Gln-Leu-Lys-Pro-Gly-Gln, Trp-Leu-Gln-Leu-Lys-Pro-Gly; Saccharomyces cerevisiae [MacKay 1991]
- requires at least 4 amino acid residues on N-terminal and more than 4 on C-terminal side; Saccharomyces cerevisiae [MacKay 1991]
- substrate specificity; Saccharomyces cerevisiae [MacKay 1991, Nath 1993]
- the reduced and alkylated B-chain of platelet-derived growth factor, synthetic peptides Lys-Pro-Ile-Glu-Phe-(4-nitro)Phe-Arg-Leu, Ala-Pro-Ala-Lys-Phe-(4-nitro)Phe-Arg-Leu, Arg-Phe-Leu-Glu-(4-nitro)Phe-Lys-Pro-Gly-Gln-Pro, Lys-Pro-Glu-Ile-(4-nitro)Phe-Lys-Ser-Glu-Lys-Ile; Saccharomyces cerevisiae [MacKay 1991]
- alpha Factor + H2O -> Trp-His-Trp-Leu-Gln-Leu + Lys-Pro-Gly-Gln-Pro-Met-Tyr (cleavage site: Leu6-Lys7); Saccharomyces cerevisiae [MacKay 1988, MacKay 1991]
- alpha Factor + H2O -> Trp-His-Trp-Leu-Gln-Leu + Lys-Pro-Gly-Gln-Pro-Met-Tyr (i.e. Trp-His-Trp-Leu-Gln-Leu-Lys-Pro-Gly-Gln-Pro-Met-Tyr, a Saccharomyces cerevisiae peptide mating pheromone secreted by mating-type alpha cells); Saccharomyces cerevisiae [MacKay 1988, MacKay 1991]
- alpha Factor + H2O -> Trp-His-Trp-Leu-Gln-Leu + Lys-Pro-Gly-Gln-Pro-Met-Tyr (strict substrate specificity); Saccharomyces cerevisiae [MacKay 1991, Nath 1993]
- His-Trp-Leu-Gln-Leu-Arg-Pro-Gly-Gln-Pro-Met-Tyr + H2O -> His-Trp-Leu-Gln-Leu + Arg-Pro-Gly-Gln-Pro-Met-Tyr (cleavage site: Leu-Arg); Saccharomyces cerevisiae [MacKay 1991]
- His-Trp-Leu-Gln-Leu-Lys-Pro-Gly-Gln-Pro-Met-Tyr + H2O -> His-Trp-Leu-Gln-Leu + Lys-Pro-Gly-Gln-Pro-Met-Tyr (cleavage site: Leu-Lys); Saccharomyces cerevisiae [MacKay 1991]
- Trp-Leu-Gln-Leu-Lys-Pro-Gly-Gln-Pro-Met-Tyr + H2O -> Trp-Leu-Gln-Leu + Lys-Pro-Gly-Gln-Pro-Met-Tyr (cleavage site: Leu-Lys); Saccharomyces cerevisiae [MacKay 1991]
- WHWLQLKQGQPMY + H2O -> WHWLQL + KQGQPMY (absolutely specific for the single neutral substrate peptide pheromone alpha-factor, commercial substrate preparation); Saccharomyces cerevisiae, Saccharomyces cerevisiae X2180-1A [MacKay 2004]

Cofactors:
- no cofactor requirement; Saccharomyces cerevisiae [MacKay 1991]
- no requirement for cofactors; Saccharomyces cerevisiae [MacKay 2004]

Metals and ions:
- no Ca2+ or other divalent cation required; Saccharomyces cerevisiae [MacKay 1991]
- no requirement for divalent cations; Saccharomyces cerevisiae [MacKay 2004]

Inhibitors (-):
- Leu-Gln-Leu-Lys, Leu-Gln-Leu-Lys-Pro, Trp-Leu-Gln-Leu, His-Trp-Leu-Gln-Leu, Trp-Leu-Gln-Leu-Lys, Trp-Leu-Gln-Leu-Lys-Pro-Gly-Gln-Pro, Trp-His-Trp-Leu-Gln-Leu-Lys-Pro-Gly-Gln-Pro-lactone, Saccharomyces kluyveri alpha factor, tosyl-L-Lys chloromethylketone, 1,2-epoxy-3-(4-nitrophenoxy)propane, diazoacetyl-DL-norleucine ester, pepstatin; Trp-Leu-Gln-Leu-Lys-Pro; Saccharomyces cerevisiae [Nath 1993]
- alpha factor derived peptides Leu-Gln-Leu-Lys-Pro-Gly-Gln-Pro-Met-Tyr, Gln-Leu-Lys-Pro-Gly-Gln-Pro-Met-Tyr, His-Trp-Leu-Gln-Leu-Lys-Pro-Gly-Gln, Trp-Leu-Gln-Leu-Lys-Pro-Gly-Gln, Trp-Leu-Gln-Leu-Lys-Pro-Gly; the reduced and alkylated B-chain of platelet-derived growth factor, synthetic peptides Lys-Pro-Ile-Glu-Phe-(4-nitro)Phe-Arg-Leu, Ala-Pro-Ala-Lys-Phe-(4-nitro)Phe-Arg-Leu, Arg-Phe-Leu-Glu-(4-nitro)Phe-Lys-Pro-Gly-Gln-Pro, Lys-Pro-Glu-Ile-(4-nitro)Phe-Lys-Ser-Glu-Lys-Ile; Trp-Leu-Gln-Leu-Lys-Pro; Saccharomyces cerevisiae [MacKay 1991]
- no inhibition by EDTA, 6-aminohexanoic acid, PMSF, aprotinin, leupeptin, tosyl-Lys methyl ester, pepstatin A; Saccharomyces cerevisiae [MacKay 1988]
- no inhibition by pepstatin A, EDTA, alpha-amincaproic acid, and several serine proteinase inhibitors, e.g. tosyl arginyl methyl ester; Saccharomyces cerevisiae [MacKay 2004]
- tosyl-Arg methyl ester (at pH 6 and above, not at low pH values); Saccharomyces cerevisiae [Nath 1993]
- tosyl-Arg methyl ester (not); Saccharomyces cerevisiae [MacKay 1988]

KM:
- 0.03 mM for alpha factor (pH 5.5, 0.1 M acetate buffer); Saccharomyces cerevisiae [Nath 1993]

Localisation:
- extracellular; Saccharomyces cerevisiae [MacKay 1988, MacKay 1991, Nath 1993]
- extracellular (the enzyme is secreted by the secretory pathway in active form); Saccharomyces cerevisiae [MacKay 2004]

Post-translational modification:
- glycoprotein (highly glycosylated enzyme); Saccharomyces cerevisiae [MacKay 2004]
- glycoprotein (substantially modified post-translationally by N-glycosylation and probably also by O-glycosylation); Saccharomyces cerevisiae [MacKay 1991]

Subunits:
- primary sequence analysis; Saccharomyces cerevisiae [MacKay 2004]
- x * 200000, SDS-PAGE; Saccharomyces cerevisiae [MacKay 2004]

Molecular weight:
- 200000 Da (x * 200000, SDS-PAGE); Saccharomyces cerevisiae [MacKay 2004]

pH optimum:
- 5-5.3; Saccharomyces cerevisiae [MacKay 1991, MacKay 2004]
- 5-5.3 (dependent on buffer species, maximal activity in 0.1 M phosphate buffer); Saccharomyces cerevisiae [Nath 1993]

pH range:
- 2.5-6.5 (about half-maximal activity at pH 2.5 and 6.5); Saccharomyces cerevisiae [Nath 1993]
- 2.6-6.8 (50% of maximal activity at pH 2.6 and pH 6.8); Saccharomyces cerevisiae [MacKay 2004]
- 2.6-6.8 (more than half-maximal activity at pH 2.6 and 6.8, slight activity at pH 1.1); Saccharomyces cerevisiae [MacKay 1991]

Stability:
- Mutant enzyme undergoes extensive proteolysis during purification with little or no loss of activity; Saccharomyces cerevisiae [MacKay 1991]

Storage:
- -20°C, enzyme precipitated by cold ethanol and resuspended in water; Saccharomyces cerevisiae [Nath 1993]

Cloning:
- Saccharomyces cerevisiae, by in vivo complementation of a bar1 mutation in yeast strain XP635-10C; Saccharomyces cerevisiae [MacKay 1988]

Purification:
- from Saccharomyces cerevisiae XP635 cells transformed with pZV24; Saccharomyces cerevisiae [Nath 1993]
- purification from wild-type cells has been hampered because of the heterogeneous hyperglycosylation of the protein; Saccharomyces cerevisiae [MacKay 1991]
- recombinant enzyme 2000fold by two different steps of anion exchange chromatography and gle filtration; Saccharomyces cerevisiae [MacKay 2004]
- the heavy glycosylation allows enzyme precipitation with ethanol; Saccharomyces cerevisiae [Nath 1993]
- to near homogeneity; Saccharomyces cerevisiae [MacKay 1991]

Names used:
- the enzyme belongs to the A1 peptidase family; Saccharomyces cerevisiae [MacKay 2004]
- Bar proteinase; Saccharomyces cerevisiae [MacKay 2004]
- Barrier proteinase; Saccharomyces cerevisiae [MacKay 2004]

References:
[MacKay 1988] MacKay, V.L.; Welch, S.K.; Insley, M.Y.; Manney, T.R.; Holly, J.; Saari, G.C.; Parker, M.L. The Saccharomyces cerevisiae BAR1 gene encodes an exported protein with homology to pepsin (1988), Proc. Natl. Acad. Sci. USA, 85, 55-59.
[MacKay 1991] MacKay, V.L.; Armstrong, J.; Yip, C.; Welch, S.; Walker, K.; Osborn, S.; Sheppard, P.; Forstrom, J. Characterization of the bar proteinase, an extracellular enzyme from the yeast Saccharomyces cerevisiae (1991), Struct. Funct. Asp. Proteinases (Dunn, Ben M. ; ed. ) Plenum Press, New York, , 161-172.
[Nath 1993] Nath, R. Properties of Barrier, a novel Saccharomyces cerevisiae acid protease (1993), Biochimie, 75, 467-472.
[MacKay 2004] MacKay, V.L. Barrierpepsin (2004), Handbook of Proteolytic Enzymes (Barrett, J. ; Rawlings, N. D. ; Woessner, J. F. , eds. ), 1, 126-128.